Relations of Homo sapiens PIK3CA in HumanCyc, through Pathway Commons
Pathway Commons derived these pairs by rule from the database's reactions. Any PMIDs belong to those reactions, and may not test the pair.

PIK3CA catalyses a step that precedes the step catalysed by INPP5E [PMID 2174051, 7624799, 7713498, 8246984, 9113989, 10358929 and 4 more]; INPP5F [PMID 11274189, 19036708].